BRD4
Organism: Homo sapiens
Identifier: O60885
Protein name: Bromodomain-containing protein 4

Regulation collected from pathway and interaction resources:
H4C6 (Histone H4) activates BRD4 [BioGRID, DIP, HINT, IntAct, Lit-BM-17, SIGNOR; PMID 12840145, 18500820, 24361270, 19766566, 22464331, 30554943, 36585954, 24525235, 27991587]
ASXL3 (Putative Polycomb group protein ASXL3) activates BRD4 [SIGNOR; PMID 32669118]
ATAD5 (ATPase family AAA domain-containing protein 5) activates BRD4 [SIGNOR; PMID 31875566]
JAK2 (Tyrosine-protein kinase JAK2) activates BRD4 [PhosphoSite, SIGNOR; PMID 34290255]
MAPK3 (Mitogen-activated protein kinase 3) inhibits BRD4 [SIGNOR; PMID 32482868]
MYC (Myc proto-oncogene protein) inhibits BRD4 [SIGNOR; PMID 32482868]
AR (Androgen receptor) regulates transcription of BRD4 [HTRIdb; PMID 20610535]
FOXP3 (Forkhead box protein P3) regulates transcription of BRD4 [HTRIdb; PMID 20554955]
NPM1 (Nucleophosmin) induces transcription of BRD4 [TRRUST; PMID 24220271]
hsa-miR-608 targets the mRNA of BRD4 [miRTarBase; PMID 31621555, 32002032]
hsa-miR-1293 targets the mRNA of BRD4 [miRTarBase; PMID 32320642]
hsa-miR-329-3p targets the mRNA of BRD4 [miRTarBase; PMID 26456956]
hsa-miR-381 targets the mRNA of BRD4 [miRTarBase; PMID 34024119]
hsa-miR-548d targets the mRNA of BRD4 [miRTarBase; PMID 31937753]
hsa-miR-765 targets the mRNA of BRD4 [miRTarBase; PMID 33686960]
122201421 inhibits BRD4 [SIGNOR; PMID 26035625]
132010322 inhibits BRD4 [SIGNOR; PMID 31969702]
46907787 inhibits BRD4 [SIGNOR; PMID 20871596]
67815062 inhibits BRD4 [SIGNOR; PMID 26815195]
Small molecules without a cited paper, each acts on BRD4: 148124 [CancerDrugsDB]
Phosphorylation at Tyr97 by JAK2 [PhosphoSite, SIGNOR; PMID 34290255]
Phosphorylation at Tyr98 by JAK2 [PhosphoSite, SIGNOR; PMID 34290255]
Binding partners, no direction known: 121427831 [SIGNOR; PMID 29764999]; CCNT1 [DIP, HINT, HPRD; PMID 17690245, 16109376, 24360279]; CRK [DOMINO, SPIKE; PMID 17474147]; FAM90A1 [HINT, IntAct; PMID 33961781, 35016035]; H3C3 [HINT, Lit-BM-17; PMID 19766566, 30554943]; JMJD6 [DIP, HINT, IntAct, Lit-BM-17; PMID 27291650, 24360279, 29176719, 33961781, 23455924, 21555454]; NCK1 [DOMINO, SPIKE; PMID 17474147]; NSD3 [DIP, HINT; PMID 27291650, 26626481]; PIK3R1 [DOMINO, SPIKE; PMID 17474147]; RELA [HINT, InnateDB, IntAct, Lit-BM-17; PMID 19103749, 22645123, 23686307, 24761865]; TWIST1 [HINT, IntAct, Lit-BM-17; PMID 24525235]

Intercellular roles and location: intracellular, receptor
NetPath pathways: Thymic stromal lymphopoietin (TSLP)